Caption: Common steps in the biosynthesis of selected phosphonate natural products. 2-Pmm is generated from phosphonopyruvate by 2-Pmm synthase (FrbC, HvrC or PsfB). This intermediate then undergoes divergent transformations in the biosynthetic pathways to fosfomycin,23,25 FR-900098,22 and pantaphos.24
Paper: Discovery of the Phosphonate Flavophos Produced by Burkholderia. Max A. Simon, et al. J Am Chem Soc. 2026 May 06;148(17). PMC13274973, F1
Pathway figure: Common steps in the biosynthesis of selected phosphonate natural products
